FGF20: innate immunity interactions
Curated in InnateDB. Organism: Homo sapiens.

CTNNB1 interacts with FGF20 (physical association; FGF20 dna). chromatin immunoprecipitation assays, epithelial cell, colonic cancer cell line, PMID 17344318; cross-linking study, PMID 15592430